# Trichostrongyliasis
KEGG disease H02407
Category: Parasitic infectious disease

Trichostrongyliasis is an infectious disease caused by nematodes of the genus Trichostrongylus. Over 10 species of Trichostrongylus have been reported in humans. Trichostrongylus colubriformis and T. orientalis were detected to be more frequent. Transmission is mainly by ingesting infective larvae or infrequently penetrating to the skin.

Pathogens:
Trichostrongylus colubriformis
Trichostrongylus orientalis
Trichostrongylus spp.

Classification:
Human diseases in ICD-11 classification > 01 Certain infectious or parasitic diseases > Parasitic diseases > Helminthiases > Diseases due to nematodes > 1F6F  Trichostrongyliasis
Genome-based classification of infectious diseases > Parasitic infections (animals) > Infections caused by nematodes

Comment:
With the exception of T. orientalis, the other species are zoonotic.

Cross-references:
ICD-11: 1F6F
MeSH: D014253

References:
Sharifdini M et al. Molecular identification and phylogenetic analysis of human Trichostrongylus species from an endemic area of Iran. Acta Trop 176:293-299 (2017) doi:10.1016/j.actatropica.2017.07.001
Gholami S et al. Trichostrongylus colubriformis: Possible Most Common Cause of Human Infection in Mazandaran Province, North of Iran. Iran J Parasitol 10:110-5 (2015)
